# PIK3R1-PTK2-RARA complex

Organism: Homo sapiens
Source: CORUM
Cell line: MCF7 cells
Purification: coimmunoprecipitation
Reference: PMID 22366926

PI3K signalling regulates various cellular processes, including cell survival, growth, proliferation and motility, and is among the most frequently mutated pathways in cancer. The PIK3R1-PTK2-RARA complex is fine-regulated by phosphorylation of PIK3R1-Ser83 and retinoic acid treatment.

Subunits (3):
- PIK3R1 (phosphoinositide-3-kinase regulatory subunit 1): Phosphatidylinositol 3-kinase regulatory subunit alpha
- PTK2 (protein tyrosine kinase 2): Focal adhesion kinase 1
- RARA (retinoic acid receptor alpha): Retinoic acid receptor alpha

Synonyms: GRB1-FAK-NR1B1 complex
Functions: nucleus; regulation of DNA-templated transcription; cellular response to hormone stimulus; phosphatidylinositol 3-kinase/protein kinase B signal transduction; cellular response to retinoic acid
Drugs: Using co-immunoprecipitation experiments in MCF7 cells, it was shown that tretinoin (all-trans retinoic acid; atRA) activates formation of the PIK3R1-PTK2-RARA complex (PMID: 22366926). Lorlatinib, a tyrosine kinase inhibitor and ROS1 inhibitor, impacts focal adhesion signaling (PMID: 37848034).
